Nppb
Organism: Mus musculus
Protein name: Natriuretic peptides B

Receptors in cell-cell communication lists:
Npr1 (Atrial natriuretic peptide receptor 1): listed by Baccin 2020, Cain 2020, CellChatDB v2, CellTalkDB, ConnectomeDB2025, NicheNet v1, OmniPath ligrecextra, Skelly 2018, Yuzwa 2016; NPR1 signalling; secreted signaling; KEGG: mmu04080; inferred from the human pair; stimulation; secreted ligand; curators' verdict: not expressed; PMID 29934640, 29859763, 1309330, 39261724, 8700153, 7901875, 15709752, 29934641, 1660465
Npr2 (Atrial natriuretic peptide receptor 2): listed by Baccin 2020, Cain 2020, CellTalkDB, ConnectomeDB2025, Ding 2016, NicheNet v1, OmniPath ligrecextra, Skelly 2018, Yuzwa 2016; inferred from the human pair; stimulation; secreted ligand; curators' verdict: not expressed; PMID 15911072, 2570358, 1309330, 1672777, 1660465
Npr3 (Atrial natriuretic peptide receptor 3): listed by Baccin 2020, Cain 2020, CellTalkDB, ConnectomeDB2025, Ding 2016, NicheNet v1, OmniPath ligrecextra, Skelly 2018, Yuzwa 2016; inferred from the human pair; stimulation; secreted ligand; curators' verdict: not expressed; PMID 25202235, 11533490, 1309330, 7901875, 1672777, 1660465, 16870210
Hdac4 (Histone deacetylase 4): listed by Ding 2016